Target: SYNDIG1
Organism: Homo sapiens
Identifier: Q9H7V2
Protein name: Synapse differentiation-inducing gene protein 1

Regulation collected from pathway and interaction resources:
AR (Androgen receptor) regulates transcription of SYNDIG1 [HTRIdb; PMID 20610535]
Binding partners, no direction known: FATE1 [HuRI, IntAct; PMID 25416956, 32296183]; PFDN1 [HPRD, SPIKE; PMID 16169070]

Intercellular roles and location: intracellular, peripheral, plasma membrane, transmembrane